[L-Asp(4-L-Arg)]n (cpd20957) in ModelSEED biochemistry

formula C10H19N5O5, charge 0

Synonyms: Cyanophycin

KEGG C19709

Formed in:
- H2O + 2 [L-Asp(4-L-Arg)]n+1 <=> [L-Asp(4-L-Arg)]n + L-Asp(4-L-Arg) (rxn16568, EC 3.4.15.6)
Consumed in:
- ATP + L-Aspartate + [L-Asp(4-L-Arg)]n <=> ADP + Phosphate + H+ + [L-Asp(4-L-Arg)]n-L-Asp (rxn16435, EC 6.3.2.29)